Pathway figure: Chaperone balance
Paper: The Chaperone Balance Hypothesis: The Importance of the Extracellular to Intracellular HSP70 Ratio to Inflammation-Driven Type 2 Diabetes, the Effect of Exercise, and the Implications for Clinical Management. Mauricio Krause, et al. Mediators Inflamm. 2015;2015:249205. PMC4357135, Figure 1
Candidate Homo sapiens genes, from OCR of the figure and alias matching: TLR10, TLR1, TLR7, TLR8, TLR3, TLR5, NR5A1, TLR4, TLR9, TLR6, TLR2

Caption: The chaperone balance. Adipose tissue expansion leads to chronic release of proinflammatory cytokines and adipokines. The low-grade inflammation can induce (i) activation of NF-κB-dependent inflammatory pathways leading to the blockage of iHSP70 and to insulin resistance, (ii) release of proinflammatory eHSP70 chronically from immune cells, and (iii) ROS and RNS, oxidative/nitrosative stress that leads to protein damage and denaturation. eHSP70 is increased as a danger signal and to combat the plasma oxidative damage; however, when chronically elevated, it (i) induces further immune activation and proinflammatory response and (ii) activates TLR and the inflammatory pathway leading to the reduction of HSF-1 activation and eventually to reduced iHSP70. Lower iHSP70 causes (i) reduced insulin sensitivity, (ii) intensification of the NF-κB activation and inflammation, and (iii) reduced antioxidant, antiapoptotic, and anti-inflammatory capacity. The long-term insulin resistance determines the onset of diabetes, completing this positive feedback mechanism. Lower panels: when the eHSP70/iHSP70 ratio chronically changes in favor of eHSP70, the “insulin sensitivity button” is switched off and R values ([eHSP70]/[iHSP70]) rise; exercise induces iHSP70 expression while the release of eHSP70 responds in an opposite manner. R values between 0 and 1 indicate an anti-inflammatory status and between 1 and 5 indicate an optimum immunoinflammatory surveillance status, while R values above 5 suggest an undesirable chronic proinflammatory status.
